Left side:
- lithocholate (outside): CHEBI:29744; formula C24H39O3, charge -1; SMILES C[C@H](CCC(=O)[O-])[C@H]1CC[C@H]2[C@@H]3CC[C@@H]4C[C@H](O)CC[C@]4(C)[C@H]3CC[C@]12C
Right side:
- lithocholate (inside): CHEBI:29744; formula C24H39O3, charge -1; SMILES C[C@H](CCC(=O)[O-])[C@H]1CC[C@H]2[C@@H]3CC[C@@H]4C[C@H](O)CC[C@]4(C)[C@H]3CC[C@]12C
Reaction SMILES (left to right): [H][C@]12CC[C@]3([H])[C@]([H])(CC[C@@]4(C)[C@@]3([H])CC[C@]4([H])[C@H](C)CCC(=O)[O-])[C@@]1(C)CC[C@@H](O)C2>>[H][C@]12CC[C@]3([H])[C@]([H])(CC[C@@]4(C)[C@@]3([H])CC[C@]4([H])[C@H](C)CCC(=O)[O-])[C@@]1(C)CC[C@@H](O)C2
Status: approved, transport across a membrane, chemically balanced.

Enzymes curated in Swiss-Prot (1 proteins, 1 organisms):
- Homo sapiens (Human): SLCO1B3-SLCO1B7, SLCO1B3-SLCO1B7 readthrough transcript protein (F5H094; experimental; PMID:31509437)

Literature: PMID:31509437

These participants make up RHEA:73139: lithocholate(out) = lithocholate(in)
